The Iron-Regulated Secreted Exoprotein (IrsA) Family (TC 8.A.247)

Transporter Classification Database family. Class 8: Accessory Factors Involved in Transport; subclass 8.A: Auxiliary transport proteins.

The Iron-Regulated Secreted Exoprotein (IrsA) Family Legionella pneumophila (cause of Legionnaires' disease) IrsA is an iron-regulated exoprotein that facilitates bacterial growth in low-iron conditions and modulates biofilm formation (Lopez et al. 2024). IsrA is transcriptionally regulated by Fur and encodes a ~15 kDa protein. It was present in all L. pneumophila strains examined and had homologs in a subset of the other Legionella species. Compatible with it containing a classic signal sequence, the protein was detected in bacterial culture supernatants in a manner dependent upon the L. pneumophila type II secretion system. It had growth-enhancing activity after examining an Lp02 mutant that lacked both IrsA and the Fe2+-transporter FeoB. The irsA mutant of 130b, but not its complemented derivative, did, however, display increased biofilm formation on both plastic and agar surfaces, and compatible with this, the mutant hyper-aggregated (Lopez et al. 2024).